ruscogenin
Homo sapiens, Comparative Toxicogenomics Database, MeSH C012541

Interactions in context:
- ruscogenin inhibits the reaction [arsenite results in increased phosphorylation of AKT1 protein] (PMID 36343453)
- ruscogenin inhibits the reaction [arsenite results in increased expression of CASP1 protein] (PMID 36343453)
- ruscogenin inhibits the reaction [piperlongumine results in increased cleavage of CASP1 protein] (PMID 38242274)
- ruscogenin inhibits the reaction [arsenite results in increased expression of and results in increased secretion of EGF protein] (PMID 36343453)
- ruscogenin inhibits the reaction [piperlongumine results in increased expression of GSDMD protein] (PMID 38242274)
- ruscogenin inhibits the reaction [arsenite results in increased expression of and results in increased secretion of IL18 protein] (PMID 36343453)
- ruscogenin inhibits the reaction [piperlongumine results in increased expression of IL18 protein] (PMID 38242274)
- ruscogenin inhibits the reaction [arsenite results in increased expression of and results in increased secretion of IL1B protein] (PMID 36343453)
- ruscogenin inhibits the reaction [piperlongumine results in increased expression of IL1B protein] (PMID 38242274)
- ruscogenin inhibits the reaction [arsenite results in increased phosphorylation of MAPK1 protein] (PMID 36343453)
- ruscogenin inhibits the reaction [arsenite results in increased phosphorylation of MAPK3 protein] (PMID 36343453)
- ruscogenin inhibits the reaction [arsenite results in increased phosphorylation of MAPK8 protein] (PMID 36343453)
- ruscogenin inhibits the reaction [arsenite results in increased expression of NLRP3 protein] (PMID 36343453)
- ruscogenin inhibits the reaction [piperlongumine results in increased expression of NLRP3 protein] (PMID 38242274)
- ruscogenin inhibits the reaction [arsenite results in increased expression of PYCARD protein] (PMID 36343453)
- ruscogenin inhibits the reaction [piperlongumine results in increased expression of PYCARD protein] (PMID 38242274)
- ruscogenin inhibits the reaction [arsenite results in increased phosphorylation of RELA protein] (PMID 36343453)
- ruscogenin inhibits the reaction [arsenite results in increased expression of and results in increased secretion of TGFA protein] (PMID 36343453)
- ruscogenin inhibits the reaction [arsenite results in increased expression of TXNIP protein] (PMID 36343453)

Effects on cell and tissue processes:
- ruscogenin inhibits the reaction [piperlongumine results in increased negative regulation of cell population proliferation], in Esophagus, Cell Line, Tumor (PMID 38242274)
- ruscogenin inhibits the reaction [piperlongumine results in increased positive regulation of pyroptosis], in Esophagus, Cell Line, Tumor (PMID 38242274)
- ruscogenin inhibits the reaction [[piperlongumine affects reactive oxygen species metabolic process] which results in increased abundance of Reactive Oxygen Species], in Esophagus, Cell Line, Tumor (PMID 38242274)
- ruscogenin inhibits the reaction [piperlongumine results in decreased wound healing, spreading of cells], in Esophagus, Cell Line, Tumor (PMID 38242274)
